Pathway figure: Kaiso suppresses AR expression in TNBC
Paper: Kaiso modulates androgen receptor expression in triple-negative breast cancer. Stephanie Ali Fairbairn, et al. Breast Cancer Res. 2026 May 28;28(NA). PMC13308235, F9

Caption: Kaiso suppresses AR expression in TNBC. This schematic illustrates the canonical AR signaling pathway and highlights a potential regulatory role of Kaiso in modulating AR activity. Under normal conditions, Kaiso represses AR expression and limits AR nuclear signaling. In the absence of Kaiso, AR expression levels increase and promotes nuclear translocation. Elevated AR activity is associated with the reduced expression of the AR-responsive gene, ACSL4. Enzalutamide inhibition of AR is shown for context, demonstrating some of the points at which it can block AR signaling. Created in BioRender.com
